MNXR95180: ABO blood group (transferase A, alpha 1-3-N-acetylgalactosaminyltransferase; transferase B, alpha 1-3-galactosyltransferase)

Reaction: UDP-N-acetyl-alpha-D-galactosamine (MNXM1100890) + (Gal)4 (GalNAc)1 (Glc)1 (GlcNAc)2 (LFuc)2 (Cer)1 (MNXM9477) = UDP (MNXM1102128) + Type IIIAb (MNXM9197)
Not balanced or not checked.

The same reaction in each source database:
- BiGG ABO7g (ABO blood group (transferase A, alpha 1-3-N-acetylgalactosaminyltransferase; transferase B, alpha 1-3-galactosyltransferase)): H+ + Type IIIAb + UDP C9H11N2O12P2 = (Gal)4 (GalNAc)1 (Glc)1 (GlcNAc)2 (LFuc)2 (Cer)1 + UDP-N-acetyl-D-galactosamine
